Caption: Visualization for enrichment analysis. The top 30 enriched GO terms from MAPK pathway proteins visualized in the GO hierarchy. Enriched GO terms are enlarged and colored by their p-value. The analysis is for 20 annotated proteins that are associated with MAPK signalling pathway. See text for the details
Paper: NaviGO: interactive tool for visualization and functional similarity and coherence analysis with gene ontology. Qing Wei, et al. BMC Bioinformatics. 2017;18:177. PMC5359872, F6
Pathway figure: Visualization for enrichment analysis
